MNXR149604: (3R)-3-isopropenyl-6-oxoheptanoate:CoA ligase (AMP-forming)

Reaction: diphosphate (MNXM11) + (3R)-3-isopropenyl-6-oxoheptanoyl-CoA (MNXM728154) + AMP (MNXM728294) + H2O (WATER) = (3R)-3-isopropenyl-6-oxoheptanoate (MNXM3124) + ATP (MNXM3) + CoA (MNXM727276)
Not balanced or not checked.
Compounds:
- diphosphate (MNXM11; chebi:33019), HO7P2, charge -3, SMILES [H]OP(=O)([O-])OP(=O)([O-])[O-]
- (3R)-3-isopropenyl-6-oxoheptanoyl-CoA (MNXM728154; chebi:29004), C31H50N7O18P3S, charge 0, SMILES C=C(C)[C@H](CCC(C)=O)CC(=O)SCCNC(=O)CCNC(=O)[C@H](O)C(C)(C)COP(=O)(O)OP(=O)(O)OC[C@H]1O[C@@H](N2C=NC3=C2N=CN=C3N)[C@H](O)[C@@H]1OP(=O)(O)O
- AMP (MNXM728294; chebi:456215), C10H12N5O7P, charge -2, SMILES NC1=NC=NC2=C1N=CN2[C@@H]1O[C@H](COP(=O)([O-])[O-])[C@@H](O)[C@H]1O
- H2O (WATER; mnx:WATER), H2O, charge 0, SMILES [H]O[H]
- (3R)-3-isopropenyl-6-oxoheptanoate (MNXM3124; chebi:29001), C10H15O3, charge -1, SMILES C=C(C)[C@H](CCC(C)=O)CC(=O)[O-]
- ATP (MNXM3; chebi:30616), C10H12N5O13P3, charge -4, SMILES NC1=NC=NC2=C1N=CN2[C@@H]1O[C@H](COP(=O)([O-])OP(=O)([O-])OP(=O)([O-])[O-])[C@@H](O)[C@H]1O
- CoA (MNXM727276; chebi:57287), C21H32N7O16P3S, charge -4, SMILES CC(C)(COP(=O)([O-])OP(=O)([O-])OC[C@H]1O[C@@H](N2C=NC3=C2N=CN=C3N)[C@H](O)[C@@H]1OP(=O)([O-])[O-])[C@@H](O)C(=O)NCCC(=O)NCCS
EC numbers: 6.2.1.-

The same reaction in each source database:
- KEGG R06515 ((3R)-3-isopropenyl-6-oxoheptanoate:CoA ligase (AMP-forming)): (3R)-3-Isopropenyl-6-oxoheptanoate + CoA + ATP <=> (3R)-3-Isopropenyl-6-oxoheptanoyl-CoA + H2O + AMP + Diphosphate
- ModelSEED rxn39728 ((3R)-3-isopropenyl-6-oxoheptanoate:CoA ligase (AMP-forming)): ATP + CoA + (3R)-3-Isopropenyl-6-oxoheptanoate = H2O + PPi + AMP + (3R)-3-Isopropenyl-6-oxoheptanoyl-CoA
